A pathway in Populus trichocarpa.

Interactions:
- pyruvate [mitochondria] -> acetyl-CoA [mitochondria]
- oxaloacetic acid [mitochondria] -> citric acid [mitochondria] (also taking part, side not shown in the drawing: acetyl-CoA [mitochondria])
- citric acid [mitochondria] -> cis-aconitic acid [mitochondria]
- cis-aconitic acid [mitochondria] -> isocitric acid [mitochondria]
- isocitric acid [mitochondria] -> 2-oxoglutaric acid [mitochondria]
- 2-oxoglutaric acid [mitochondria] -> succinyl-CoA [mitochondria]
- succinyl-CoA [mitochondria] -> succinic acid [mitochondria]
- succinic acid [mitochondria] -> fumaric acid [mitochondria]
- fumaric acid [mitochondria] -> malate [mitochondria]
- malate [mitochondria] -> oxaloacetic acid [mitochondria] (catalysed by NADP MDH (LOC7467536) [mitochondria])

Genes and proteins (1): LOC7467536

Metabolites: pyruvate, acetyl-CoA, malate, citric acid, cis-aconitic acid, isocitric acid, 2-oxoglutaric acid, succinic acid, succinyl-CoA, oxaloacetic acid, fumaric acid

This is the pathway: Krebs cycle
Organism: Populus trichocarpa. WikiPathways WP2863.
Classified as: citric acid cycle pathway

This plant pathway represents the Krebs cycle (mitochondrion). Pyruvate is imported from the glycolysis (WP2862) and converted to acetyl-CoA, which enters the Krebs cycle by getting linked with oxaloacetic acid to form citric acid. The cycle produces ATP and NADH, releases CO2 and finally regenerated oxaloacetic acid.

Diagram labels: MITOCHONDRION
References:
- Bohler S et al. (2010) Differential impact of chronic ozone exposure on expanding and fully expanded poplar leaves. Tree Physiol. PMID 21030406